Pathway-Based Analysis of Genome-Wide siRNA Screens Reveals the Regulatory Landscape of App Processing
Pathway-Based Analysis of Genome-Wide siRNA Screens Reveals the Regulatory Landscape of App Processing. Luiz Miguel Camargo, et al. PLoS One. 2015;10(2):e0115369. PMC4344212, F4

This pathway was found to be a significant regulator of sAPPβ. Proteins/genes are coloured based on their corresponding Z* values for sAPPα (A), and sAPPβ (B). Genes do not behave equally across the different readouts. For example, knock-down of NKX2–2 (black circle), which is a homeobox transcription factor, results in a significant decrease of sAPPβ (Z* = –12.3) but increases sAPPα (Z* = 2.4). Hence, the mechanism by which this pathway would favour the production of sAPPβ over sAPPα could potentially be mediated by this transcription factor. C. “Maturity onset diabetes of the young (MODY) (KEGG)” and "Alzheimer's disease" pathways (KEGG database). The network illustrates how proteins from these two pathways interact with/regulate each other. D. Two potential mechanisms by which sAPPβ levels can be lowered. One hypothetical mechanism could be via NKX2–2 regulation of APP processing via an insulin-mediated pathway. Knock-down of NKX2–2 would result in increased insulin levels leading to inhibition of caspase 3 activation and hence decreased cleavage of APP by caspase 3 at the BACE1 cleavage site[–]. Increased insulin levels have been associated with decreases of intracellular accumulation of Aβ levels, and caspase 3 has been shown to regulate APP processing via BACE1-related mechanisms [–]. Knock-down of caspase 3 in this study reduces sAPPβ levels. Although the insulin gene was not included in the screen, the knock-downs of NKX-2 and caspase 3 are consistent with known biology (i.e. reduction in levels of sAPPβ. An alternative hypothesis could be via HNF4A, a transcription factor previously characterized as binding to the BACE promoter []. Genes/proteins in the network are coloured by their corresponding sAPPβ Z* values.

Text mining of the figure suggests these Homo sapiens genes: HES1, ONECUT1, NEUROG3, HNF1B, NEUROD1, MAFA, PAX6, NKX2-2, MNX1, HHEX, FOXA2, IAPP, GCK, HNF4A, NKX6-1, SLC2A2, PKLR, HNF4G, FOXA3, CASP3, PDX1, PSEN2, PAX4, NAE1, IL18, BACE2, NR5A2, APP, TNF, PSENEN, HSD17B10, MME, BACE1, GAPDH
Text mining of the figure suggests these Mus musculus genes: Hes1, Onecut1, Neurog3, Hnf1b, Neurod1, Mafa, Pax6, Nkx2-2, Mnx1, Hhex, Foxa2, Iapp, Gck, Hnf4a, Nkx6-1, Slc2a2, Pklr, Hnf1a, Hnf4g, Foxa3, Casp3, Pdx1, Psen2, Pax4, Nae1, Il18, Bace2, Nr5a2, App, Tnf, Psenen, Hsd17b10, Mme, Bace1, Gapdh
